UBP1 (upstream binding protein 1 (LBP-1a))
Signalling relations curated in SPIKE. Organism: Homo sapiens.

- Interacts with: RAD23B (IP) [PMID 16713569]